Miransertib
Homo sapiens, Comparative Toxicogenomics Database, MeSH C000608559

Miransertib results in decreased phosphorylation of protein:
- AKT1 (PMID 31445927)

Miransertib affects the susceptibility to protein:
- FAS (PMID 31445927)

Miransertib results in increased susceptibility to protein:
- TNF (PMID 31445927)

Interactions in context:
- AKT activator SC79 inhibits the reaction [[Miransertib co-treated with FASLG protein] results in decreased phosphorylation of AKT1 protein] (PMID 31445927)
- [Miransertib co-treated with FASLG protein] results in decreased phosphorylation of AKT1 protein (PMID 31445927)
- AKT activator SC79 inhibits the reaction [[FASLG protein co-treated with Miransertib] results in increased expression of and affects the localization of BAX protein] (PMID 31445927)
- [FASLG protein co-treated with Miransertib] results in increased expression of and affects the localization of BAX protein (PMID 31445927)
- AKT activator SC79 inhibits the reaction [[FASLG protein co-treated with Miransertib] results in decreased expression of BCL2 protein] (PMID 31445927)
- [FASLG protein co-treated with Miransertib] results in decreased expression of BCL2 protein (PMID 31445927)
- AKT activator SC79 inhibits the reaction [[FASLG protein co-treated with Miransertib] results in decreased expression of BCL2L1 protein] (PMID 31445927)
- [FASLG protein co-treated with Miransertib] results in decreased expression of BCL2L1 protein (PMID 31445927)
- AKT activator SC79 inhibits the reaction [[FASLG protein co-treated with Miransertib] results in increased cleavage of BID protein] (PMID 31445927)
- [FASLG protein co-treated with Miransertib] results in increased cleavage of BID protein (PMID 31445927)
- AKT activator SC79 inhibits the reaction [Miransertib promotes the reaction [FASLG protein results in increased cleavage of CASP8 protein]] (PMID 31445927)
- AKT activator SC79 inhibits the reaction [[TNF protein co-treated with Miransertib] results in increased activity of CASP8 protein] (PMID 31445927)
- Miransertib promotes the reaction [FASLG protein results in increased cleavage of CASP8 protein] (PMID 31445927)
- [TNF protein co-treated with Miransertib] results in increased activity of CASP8 protein (PMID 31445927)
- AKT activator SC79 inhibits the reaction [[FASLG protein co-treated with Miransertib] results in decreased expression of CFLAR protein] (PMID 31445927)
- AKT activator SC79 inhibits the reaction [[TNF protein co-treated with Miransertib] results in decreased expression of CFLAR protein] (PMID 31445927)
- [FASLG protein co-treated with Miransertib] results in decreased expression of CFLAR protein (PMID 31445927)
- [TNF protein co-treated with Miransertib] results in decreased expression of CFLAR protein (PMID 31445927)
- AKT activator SC79 inhibits the reaction [Miransertib inhibits the reaction [FASLG protein results in increased phosphorylation of RELA protein]] (PMID 31445927)
- Miransertib inhibits the reaction [FASLG protein results in increased phosphorylation of RELA protein] (PMID 31445927)

Effects on cell and tissue processes:
- [Miransertib affects the susceptibility to FAS protein] which affects apoptotic process, in Hep G2 Cells (PMID 31445927)
- [Miransertib affects the susceptibility to FAS protein] which affects apoptotic process, in Hepatocytes, Cells, Cultured (PMID 31445927)
- Miransertib promotes the reaction [TNF protein results in increased apoptotic process], in Hep G2 Cells (PMID 31445927)
- Miransertib promotes the reaction [TNF protein results in increased apoptotic process], in Hepatocytes, Cells, Cultured (PMID 31445927)
- [Miransertib affects the susceptibility to FAS protein] which affects cellular metabolic process, in Hep G2 Cells (PMID 31445927)
- [Miransertib results in increased susceptibility to TNF protein] which results in decreased cellular metabolic process, in Hep G2 Cells (PMID 31445927)
- AKT activator SC79 inhibits the reaction [[FASLG protein co-treated with Miransertib] results in increased cysteine-type endopeptidase activity], in Hep G2 Cells (PMID 31445927)
- AKT activator SC79 inhibits the reaction [[FASLG protein co-treated with Miransertib] results in increased cysteine-type endopeptidase activity], in Hepatocytes, Cells, Cultured (PMID 31445927)
- AKT activator SC79 inhibits the reaction [[TNF protein co-treated with Miransertib] results in increased cysteine-type endopeptidase activity], in Hep G2 Cells (PMID 31445927)
- AKT activator SC79 inhibits the reaction [[TNF protein co-treated with Miransertib] results in increased cysteine-type endopeptidase activity], in Hepatocytes, Cells, Cultured (PMID 31445927)
- [FASLG protein co-treated with Miransertib] results in increased cysteine-type endopeptidase activity, in Hep G2 Cells (PMID 31445927)
- [FASLG protein co-treated with Miransertib] results in increased cysteine-type endopeptidase activity, in Hepatocytes, Cells, Cultured (PMID 31445927)
- [TNF protein co-treated with Miransertib] results in increased cysteine-type endopeptidase activity, in Hep G2 Cells (PMID 31445927)
- [TNF protein co-treated with Miransertib] results in increased cysteine-type endopeptidase activity, in Hepatocytes, Cells, Cultured (PMID 31445927)
- AKT activator SC79 inhibits the reaction [Miransertib promotes the reaction [FASLG protein results in increased death-inducing signaling complex assembly]], in Hep G2 Cells (PMID 31445927)
- Miransertib promotes the reaction [FASLG protein results in increased death-inducing signaling complex assembly], in Hep G2 Cells (PMID 31445927)
- AKT activator SC79 inhibits the reaction [[FASLG protein co-treated with Miransertib] results in increased release of cytochrome c from mitochondria], in Hep G2 Cells (PMID 31445927)
- [FASLG protein co-treated with Miransertib] results in increased release of cytochrome c from mitochondria, in Hep G2 Cells (PMID 31445927)
